DNA repair
Signalling relations curated in SPIKE. Organism: Homo sapiens.

Upstream: PARP1 activates (+) DNA repair [Woodhouse 2008, PMID 18468963]
Interacts with: H2AX [PMID 19265496]